Transferred to 1.21.3.10
EC 1.14.99.51
Class: Oxidoreductases > Acting on paired donors, with incorporation or reduction of molecular oxygen > Miscellaneous

## Comment
Transferred entry: hercynylcysteine S-oxide synthase, now listed as EC 1.21.3.10, hercynylcysteine S-oxide synthase.

## History
EC 1.14.99.51 created 2015, deleted 2021
